# Mitogen-activated protein kinase kinase kinase 12 (gene MAP3K12, UniProt Q12852, HMDBP01386, locus 12q13); also called DLK, Dual leucine zipper bearing kinase, Leucine-zipper protein kinase, MAPK-upstream kinase, MUK, Mixed lineage kinase, ZPK

Organism: Homo sapiens
EC: 2.7.11.25
Location: Cytoplasm; Peripheral membrane protein; Membrane
General function: Involved in magnesium ion binding
Specific function: May be an activator of the JNK/SAPK pathway. Phosphorylates beta-casein, histone 1 and myelin basic protein in vitro
Domains: Pkinase_Tyr (PF07714)

## Associated metabolites
Magnesium; Adenosine triphosphate; ADP

## Gene Ontology
Function: protein serine/threonine kinase activity; protein kinase activity; protein homodimerization activity; identical protein binding; receptor signaling protein serine/threonine kinase activity; map kinase kinase kinase activity; cation binding; purine nucleoside binding; ion binding; metal ion binding; binding; catalytic activity; transferase activity; transferase activity, transferring phosphorus-containing groups; kinase activity; nucleoside binding; adenyl nucleotide binding; adenyl ribonucleotide binding; atp binding; magnesium ion binding; protein binding
Process: metabolic process; phosphorylation; protein amino acid autophosphorylation; phosphate metabolic process; phosphorus metabolic process; cellular metabolic process; protein amino acid phosphorylation

## References
PMID 15489334, PMID 19369195, PMID 17344846, PMID 8037767, PMID 14697235, PMID 10801814